Automatic matches of the figure's words to Homo sapiens gene names (unchecked): DAB1, FYN, SRC, CRK, MTOR, VLDLR

Caption: Reelin signaling mechanisms in brain development and function. Reelin is secreted as a full-length protein that contains three large cleavable domains, an Nt, a C, and a Ct domain. The central domain binds to ApoER2 and VLDLR receptors, which internalize the ligand and transduce the Reelin signal by activating Src/Fyn kinases that phosphorylate the adaptor protein Dab1. Downstream of this canonical pathway, distinct signaling cascades regulate specific biologic activities at different times during brain development. (A) Prenatally, Reelin controls neuronal migration and cortical layer formation through the Crk/C3G/Rap1 pathway. This signaling cascade regulates the function of cell adhesion molecules, including nectin3, N-Cadherin, and Integrin α5β1, which facilitate somal translocation and cellular layer formation. (B) During early postnatal development, the Crk adaptor proteins and the PI3K-Akt-mTOR pathway contribute to Reelin activity by promoting protein translation, dendrite outgrowth and spine development. (C) In the late postnatal and adult brain Reelin affects synaptic function and plasticity. This activity is mediated in part by ApoER2, which interacts with the NMDAR through PSD-95, causing Ca2+ influx and the activation of CamKII. An unknown receptor also mediates the activation of the MEK-Erk1/2 pathway by Src/Fyn kinases. Together these signaling pathways promote synaptic activity and plasticity through the induction of immediate-early genes involved in learning and memory such as those containing LRN enhancers.
Paper: New Insights into Reelin-Mediated Signaling Pathways. Gum Hwa Lee, et al. Front Cell Neurosci. 2016;10:122. PMC4860420, F2
Pathway figure: Reelin signaling mechanisms in brain development and function
